# erythrose 4-phosphate dehydrogenase (Glyceraldehyde-3-phosphate dehydrogenase 1, TDH1, UniProt P00360)

Organism: Saccharomyces cerevisiae S288C
EC: 1.2.1.12
Copies in the complex: 4

## Reactions catalysed
D-Erythrose 4-phosphate + NAD + Water => NADH + Hydrogen Ion + 4-Phospho-D-erythronate